Pathway figure: Papaya (Carica papaya L.) Flavour Profiling
Paper: Papaya (Carica papaya L.) Flavour Profiling. Ziwei Zhou, et al. Genes (Basel). 2021 Sep;12(9):1416. PMC8471406, F1
Possible Homo sapiens genes, matched automatically to the figure's text: HK1, GCK, HK2, HK3, BGN, GPI, PGPEP1, VCAN, GLC1P

Caption: Metabolic pathway of sugar metabolism in papaya fruit, indicating enzyme reactions.
